Pathway figure: A putative functional link between allopregnanolone and BDNF
Paper: Neurosteroids and Neurotrophic Factors: What Is Their Promise as Biomarkers for Major Depression and PTSD?. Felipe Borges Almeida, et al. Int J Mol Sci. 2021 Feb;22(4):1758. PMC7916492, Figure 3
Automatic matches of the figure's words to Homo sapiens gene names (unchecked): BDNF, GABRA4, GABRB1, GABRE, GABRG1, GABRG2, GABRG3, GABRR1, GABRR2, GABRA1, GABRA2, GABRA3, GABRA5, GABRA6, GABRB2, GABRB3, GABRD, GABRP, GABRQ, GABRR3

Caption: Schematic representation of a putative functional link between allopregnanolone and BDNF. Allopregnanolone (ALLO) potentiation of GABAergic neurotransmission is thought to be involved in BDNF mRNA expression upregulation, though the precise mechanism still needs to be elucidated. One proposed pathway, in immature neurons, is the phosphorylation of the calcium/calmodulin-dependent protein kinase II δ3 subunit (CaMKIIδ3) as a response to allopregnanolone-induced voltage-gated L-type Ca2+ channel (VGLCC), which upregulates BDNF gene expression [].
